Curated chemical-gene interactions, Comparative Toxicogenomics Database
Organism: Homo sapiens

The compound analog results in decreased activity of protein:
- PTGS1 (PMID 16141368)

The compound results in decreased activity of protein:
- PTGS1 (PMID 16141368)

Effects on cell and tissue processes:
- the compound results in increased progesterone biosynthetic process, in Adrenal Glands, Cell Line, Tumor (PMID 29289696)
- the compound results in decreased steroid 17-alpha-monooxygenase activity, in Adrenal Glands, Cell Line, Tumor (PMID 29289696)
- the compound results in decreased testosterone biosynthetic process, in Adrenal Glands, Cell Line, Tumor (PMID 29289696)

Compound: Dipyrone (MeSH D004177)
